MNXR194561: reaction in the MetaNetX namespace

Reaction: 2-oxobutanoate (MNXM159) + L-methionine (MNXM738804) = (2S)-2-aminobutanoate (MNXM17054) + 4-methylsulfanyl-2-oxobutanoate (MNXM276)
Mass and charge balanced.
Compounds:
- 2-oxobutanoate (MNXM159; chebi:16763), C4H5O3, charge -1, SMILES CCC(=O)C(=O)[O-]
- L-methionine (MNXM738804; chebi:57844), C5H11NO2S, charge 0, SMILES CSCC[C@H]([NH3+])C(=O)[O-]
- (2S)-2-aminobutanoate (MNXM17054; chebi:74359), C4H9NO2, charge 0, SMILES CC[C@H]([NH3+])C(=O)[O-]
- 4-methylsulfanyl-2-oxobutanoate (MNXM276; chebi:16723), C5H7O3S, charge -1, SMILES CSCCC(=O)C(=O)[O-]

The same reaction in each source database:
- Rhea 66120: 2-oxobutanoate + L-methionine = (2S)-2-aminobutanoate + 4-methylsulfanyl-2-oxobutanoate
